Organism: Saccharomyces cerevisiae S288C
EC: 2.7.7.15

Reactions catalysed:
Phosphorylcholine + Cytidine triphosphate + Hydrogen Ion => CDP-Choline + Pyrophosphate

Enzyme or complex: Choline-phosphate cytidylyltransferase (PCT1, UniProt P13259)